An enzyme

This enzyme is Transferred to 1.14.14.162.
EC 1.14.14.140
Class: Oxidoreductases > Acting on paired donors, with incorporation or reduction of molecular oxygen > With reduced flavin or flavoprotein as one donor, and incorporation of one atom of oxygen into the other donor

[Comment]
- Transferred entry: licodione synthase. Now included with EC 1.14.14.162, flavanone 2-hydroxylase

[History]
- EC 1.14.14.140 created 2004 as EC 1.14.13.87, transferred 2018 to EC 1.14.14.140, transferred 2018 to EC 1.14.14.162, deleted 2018
